pectin degradation locus of Phocaeicola dorei DSM 17855 (PUL0723)
============================================================

Experimentally studied polysaccharide utilization locus (dbCAN-PUL).
Substrate: pectin
Direction: degradation
Organism: Phocaeicola dorei DSM 17855
Genome: NZ_DS995531.1, 42179-73562
Loci: BACDOR_RS19925-BACDOR_RS19845 (BACDOR_00362 -BACDOR_00379)
Evidence: crystallization, high performance anion exchange chromatography, enzyme activity assay
PMID: 38179933
CAZyme families: CE12,CE15,GH105,GH106,GH106|GH28,GH2,GH28,GH42,GH43_18|GH43_34|CBM32,GH78,PL11
Paper: Polysaccharide utilization loci from Bacteroidota encode CE15 enzymes with possible roles in cleaving pectin-lignin bonds. 38179933, Appl Environ Microbiol. 2024 Jan 24;90(1):e0176823. doi: 10.1128/aem.01768-23. Epub 2024 Jan 5.

Lignocellulose is a renewable but complex material exhibiting high recalcitrance to enzymatic hydrolysis, which is attributed, in part, to the presence of covalent linkages between lignin and polysaccharides in the plant cell wall. Glucuronoyl esterases from carbohydrate esterase family 15 (CE15) have been proposed as an aid in reducing this recalcitrance by cleaving ester bonds found between lignin and glucuronoxylan. In the Bacteroidota phylum, some species organize genes related to carbohydrate metabolism in polysaccharide utilization loci (PULs) which encode all necessary proteins to bind, deconstruct, and respond to a target glycan. Bioinformatic analyses identified CE15 members in some PULs that appear to not target the expected glucuronoxylan. Here, five CE15 members from such PULs were investigated with the aim of gaining insights on their biological roles. The selected targets were characterized using glucuronoyl esterase model substrates and with a new synthetic molecule mimicking a putative ester linkage between pectin and lignin. The CE15 enzyme from Phocaeicola vulgatus was structurally determined by X-ray crystallography both with and without carbohydrate ligands with galacturonate binding in a distinct conformation than that of glucuronate. We further explored whether these CE15 enzymes could act akin to pectin methylesterases on pectin-rich biomass but did not find evidence to support the proposed activity. Based on the evidence gathered, the CE15 enzymes in the PULs expected to degrade pectin could be involved in cleavage of uronic acid esters in rhamnogalacturonans.IMPORTANCEThe plant cell wall is a highly complex matrix, and while most of its polymers interact non-covalently, there are also covalent bonds between lignin and carbohydrates. Bonds between xylan and lignin are known, such as the glucuronoyl ester bonds that are cleavable by CE15 enzymes. Our work here indicates that enzymes from CE15 may also have other activities, as we have discovered enzymes in PULs proposed to target other polysaccharides, including pectin. Our study represents the first investigation of such enzymes. Our first hypothesis that the enzymes would act as pectin methylesterases was shown to be false, and we instead propose that they may cleave other esters on complex pectins such as rhamnogalacturonan II. The work presents both the characterization of five novel enzymes and can also provide indirect information about the components of the cell wall itself, which is a highly challenging material to chemically analyze in fine detail.

Genes in order:

BACDOR_RS19925, 1-2763 (-): CAZyme, GH106
BACDOR_RS19920, 2776-4203 (-): CAZyme, GH28
BACDOR_RS19915, 4219-5022 (-): hypothetical protein
BACDOR_RS19910, 5019-5717 (-): DUF4450 domain-containing protein
BACDOR_RS19905, 5695-7179 (-): CAZyme, GH28
BACDOR_RS19900, 7197-8471 (-): CAZyme, CE12
BACDOR_RS19895, 8490-11357 (-): CAZyme, GH2
BACDOR_RS19890, 11569-13923 (+): CAZyme, GH43_18 + GH43_34 + CBM32
BACDOR_RS19885, 13902-16016 (+): CAZyme, GH42
BACDOR_RS19880, 16135-17265 (-): CAZyme, GH105
BACDOR_RS19875, 17409-20696 (-): CAZyme, GH106 + GH28
BACDOR_RS19870, 20810-22663 (-): CAZyme, PL11
BACDOR_RS19865, 22679-23962 (-): CAZyme, CE15
BACDOR_RS19860, 24005-25786 (-): CAZyme, GH78
BACDOR_RS19855, 26029-26346 (-): hypothetical protein
BACDOR_RS19850, 26437-28575 (-): RagB/SusD family nutrient uptake outer membrane protein
BACDOR_RS19845, 28607-31384 (-): transporter, TC 1.B.14.6.1